MNXR177098: RXN-8167.c

Reaction: glutarate = 2-oxoadipate
Not balanced or not checked.

The same reaction in each source database:
- ModelSEED rxn24659 (RXN-8167.c): 2-Oxoadipate = Glutarate
